# Mitochondrially encoded ribosomal RNAs
Organism: Homo sapiens
Source: HGNC, mainclass

Members (2):
1. MT-RNR1, MT-RNR2